Nonaketamide-OxyC (cpd36748) in ModelSEED biochemistry

formula C33H45N4O18PR2S, charge 0; SMILES *[NH2+][C@@H](COP(=O)([O-])OCC(C)(C)[C@@H](O)C(=O)NCCC(=O)NCCSC(=O)CC(=O)CC(=O)CC(=O)CC(=O)CC(=O)CC(=O)CC(=O)CC(=O)CC(N)=O)C(*)=O

Synonyms: 18-carbamoyl-3,5,7,9,11,13,15,17-octaoxooctadecanoyl-[OxyC acyl-carrier protein]; O-[S-(18-carbamoyl-3,5,7,9,11,13,15,17-octaoxooctadecanoyl)pantetheine-4'-phosphoryl]serine residue; nonaketamide-[OxyC acyl-carrier protein]

MetaCyc Nonaketamide-OxyC; ChEBI 133417

Formed in:
- 8 H+ + 8 Malonyl-CoA + Malonamoyl-OxyC <=> 8 CoA + 8 CO2 + Nonaketamide-OxyC (rxn41964, EC 2.3.1.260)
- NADP + C9-Reduced-Nonaketamide-OxyC <=> NADPH + H+ + Nonaketamide-OxyC (rxn47834, EC 1.1.1.M31)